# Salicylate meglumine (USAN)
KEGG drug D05791

Properties
Formula: C7H17NO5. C7H6O3
Exact mass: 333.1424
Mol weight: 333.33

Efficacy
Analgesic, Antirheumatic

Targets
PTGS1 (COX1)
PTGS2 (COX2)

Pathways of the targets
Arachidonic acid metabolism (hsa00590)

Class
Anti-inflammatory
DG01504  Nonsteroidal anti-inflammatory drug (NSAID)
DG01909  Anti-inflammatory drug, salicylic acid derivatives

Classification
Drug groups > Anti-inflammatory > DG01504  Nonsteroidal anti-inflammatory drug (NSAID) > DG01909  Anti-inflammatory drug, salicylic acid derivatives
Target-based classification of drugs > Enzymes > Oxidoreductases (EC1) > Prostaglandin synthase > PTGS1 (COX1)
Target-based classification of drugs > Enzymes > Oxidoreductases (EC1) > Prostaglandin synthase > PTGS2 (COX2)

Comment
Salicylic acid derivative

Cross-references
CAS: 23277-50-1
PubChem: 47207452
LigandBox: D05791
